Organism: Oncidium hybrid cultivar (Orchid)

Member: Prolycopene isomerase 1, chloroplastic, gene CRTISO1, UniProt Q52QW3, EC 5.2.1.13
  7,7',9,9'-tetra-cis-lycopene = all-trans-lycopene [RHEA:30971]
  Cofactors: NAD(+), NADP(+), FAD
  Location: Plastid, chloroplast membrane; Peripheral membrane protein
  Function: Carotene cis-trans-isomerase that converts 7,9,9'-tri-cis-neurosporene to 9'-cis-neurosporene and 7,9,9',7'-tetra-cis-lycopene (also known as prolycopene) into all-trans-lycopene. Isomerization requires redox-active components, suggesting that isomerization is achieved by a reversible redox reaction acting at specific double bonds. Isomerizes adjacent cis-double bonds at C7 and C9 pairwise into the trans-configuration, but is incapable of isomerizing single cis-double bonds at C9 and C9' (By similarity).
Member: Prolycopene isomerase 2, chloroplastic, gene CRTISO2, UniProt Q52QW2, EC 5.2.1.13
  7,7',9,9'-tetra-cis-lycopene = all-trans-lycopene [RHEA:30971]
  Cofactors: NAD(+), NADP(+), FAD
  Location: Plastid, chloroplast membrane; Peripheral membrane protein
Member: 15-cis-phytoene desaturase, chloroplastic/chromoplastic, gene PDS, UniProt C3VEP9, EC 1.3.5.5
  2 a plastoquinone + 15-cis-phytoene = 9,9',15-tri-cis-zeta-carotene + 2 a plastoquinol [RHEA:30287]
  a plastoquinone + 15-cis-phytoene = 15,9'-di-cis-phytofluene + a plastoquinol [RHEA:46152]
  15,9'-di-cis-phytofluene + a plastoquinone = 9,9',15-tri-cis-zeta-carotene + a plastoquinol [RHEA:46156]
  Cofactors: FAD
  Location: Plastid, chloroplast. Plastid, chromoplast. Membrane; Peripheral membrane protein
Member: Zeta-carotene desaturase, chloroplastic/chromoplastic, gene ZDS, UniProt C3VEQ0, EC 1.3.5.6
  9,9'-di-cis-zeta-carotene + 2 a quinone = 7,7',9,9'-tetra-cis-lycopene + 2 a quinol [RHEA:30955]
  Cofactors: NAD(+), NADP(+), FAD
  Location: Plastid, chloroplast. Plastid, chromoplast
  Function: Catalyzes the conversion of zeta-carotene to lycopene via the intermediary of neurosporene. It carries out two consecutive desaturations (introduction of double bonds) at positions C-7 and C-7' (By similarity).

Pathway: lycopene biosynthesis (carotenoid biosynthesis) in Oncidium hybrid cultivar (Orchid).
